Curated chemical-gene interactions, Comparative Toxicogenomics Database
Organism: organism not stated

Interactions in context:
- ALOX5 protein results in increased chemical synthesis of the compound (PMID 18951527)

Compound: Leukotrienes (MeSH D015289)
